# Eph receptor A8
KEGG ortholog K05109
Symbol: EPHA8, EEK
EC: 2.7.10.1

[Pathways]
* Axon guidance (map04360)

[Functional classification]
* KEGG Orthology (KO) > Brite Hierarchies > Protein families: metabolism > Protein kinases
* Enzymes > 2. Transferases > 2.7  Transferring phosphorus-containing groups > 2.7.10  Protein-tyrosine kinases > 2.7.10.1  receptor protein-tyrosine kinase
* Protein kinases > Receptor tyrosine kinases (RTK) > EPH family [OT]

[Genes in model organisms]
* Homo sapiens (human): EPHA8
* Mus musculus (house mouse): Epha8
* Rattus norvegicus (rat): Epha8
* Danio rerio (zebrafish): epha8

[Cross-references]
* GO: 0005003

[References]
* Park S and Sanchez MP. The Eek receptor, a member of the Eph family of tyrosine protein kinases, can be activated by three different Eph family ligands. Oncogene 14:533-42 (1997) PMID:9053851
* Pitulescu ME and Adams RH. Eph/ephrin molecules--a hub for signaling and endocytosis. Genes Dev 24:2480-92 (2010) doi:10.1101/gad.1973910
